uqcrb (ZFIN:ZDB-GENE-050522-542)
GO-CAM causal activity model. Organism: Danio rerio.

Annotated activities:
- uqcrb acts causally upstream of or within angiogenesis [mutant phenotype: PMID 23454382]